MNXR146695: UDP-N-acetylmuramoyl-L-alanyl-D-glutamyl-meso-2,6-diaminopimeloyl-D-alanyl-D-alanine synthetase

Reaction: D-alanyl-D-alanine + UDP-N-acetyl-alpha-D-muramoyl-L-alanyl-gamma-D-glutamyl-meso-2,6-diaminopimelate + ATP = H(+) + ADP + UDP-N-acetyl-alpha-D-muramoyl-L-alanyl-gamma-D-glutamyl-meso-2,6-diaminopimeloyl-D-alanyl-D-alanine + phosphate
Mass and charge balanced.
Compounds:
- D-alanyl-D-alanine (MNXM1364010; chebi:57822), C6H12N2O3, charge 0, SMILES C[C@@H]([NH3+])C(=O)N[C@H](C)C(=O)[O-]
- UDP-N-acetyl-alpha-D-muramoyl-L-alanyl-gamma-D-glutamyl-meso-2,6-diaminopimelate (MNXM1446; chebi:83905), C35H51N7O26P2, charge -4, SMILES CC(=O)N[C@H]1[C@@H](OP(=O)([O-])OP(=O)([O-])OC[C@H]2O[C@@H](N3C=CC(=O)NC3=O)[C@H](O)[C@@H]2O)O[C@H](CO)[C@@H](O)[C@@H]1O[C@H](C)C(=O)N[C@@H](C)C(=O)N[C@H](CCC(=O)N[C@@H](CCC[C@@H]([NH3+])C(=O)[O-])C(=O)[O-])C(=O)[O-]
- ATP (MNXM3; chebi:30616), C10H12N5O13P3, charge -4, SMILES NC1=NC=NC2=C1N=CN2[C@@H]1O[C@H](COP(=O)([O-])OP(=O)([O-])OP(=O)([O-])[O-])[C@@H](O)[C@H]1O
- H(+) (MNXM1; mnx:PROTON), H, charge 1, SMILES [H+]
- ADP (MNXM40333; chebi:456216), C10H12N5O10P2, charge -3, SMILES NC1=NC=NC2=C1N=CN2[C@@H]1O[C@H](COP(=O)([O-])OP(=O)([O-])[O-])[C@@H](O)[C@H]1O
- UDP-N-acetyl-alpha-D-muramoyl-L-alanyl-gamma-D-glutamyl-meso-2,6-diaminopimeloyl-D-alanyl-D-alanine (MNXM732166; chebi:61386), C41H61N9O28P2, charge -4, SMILES CC(=O)N[C@H]1[C@@H](OP(=O)([O-])OP(=O)([O-])OC[C@H]2O[C@@H](N3C=CC(=O)NC3=O)[C@H](O)[C@@H]2O)O[C@H](CO)[C@@H](O)[C@@H]1O[C@H](C)C(=O)N[C@@H](C)C(=O)N[C@H](CCC(=O)N[C@@H](CCC[C@@H]([NH3+])C(=O)[O-])C(=O)N[C@H](C)C(=O)N[C@H](C)C(=O)[O-])C(=O)[O-]
- phosphate (MNXM9; chebi:43474), HO4P, charge -2, SMILES [H]OP(=O)([O-])[O-]
EC numbers: 6.3.2.10 (UDP-N-acetylmuramoyl-tripeptide--D-alanyl-D-alanine ligase)

The same reaction in each source database:
- BiGG UGMDDS (UDP-N-acetylmuramoyl-L-alanyl-D-glutamyl-meso-2,6-diaminopimeloyl-D-alanyl-D-alanine synthetase): ADP C10H12N5O10P2 + H+ + Phosphate + UDP-N-acetylmuramoyl-L-alanyl-D-glutamyl-meso-2,6-diaminopimeloyl-D-alanyl-D-alanine = D-Alanyl-D-alanine + ATP C10H12N5O13P3 + UDP-N-acetylmuramoyl-L-alanyl-D-gamma-glutamyl-meso-2,6-diaminopimelate
- KEGG R04617 (UDP-N-acetylmuramoyl-L-alanyl-D-glutamyl-meso-2,6-diaminoheptanedioate:D-alanyl-D-alanine ligase (ADP-forming)): ATP + UDP-N-acetylmuramoyl-L-alanyl-gamma-D-glutamyl-meso-2,6-diaminopimelate + D-Alanyl-D-alanine <=> ADP + Orthophosphate + UDP-N-acetylmuramoyl-L-alanyl-D-glutamyl-6-carboxy-L-lysyl-D-alanyl-D-alanine
- MetaCyc UDP-NACMURALGLDAPAALIG-RXN (UDP-N-acetylmuramoyl-L-alanyl-D-glutamyl-meso-2,6-diaminopimelate ligase): UDP-MurNAc-L-Ala-gamma-D-Glu-meso-DAP + D-alanyl-D-alanine + ATP => H+ + UDP-MurNAc-L-Ala-gamma-D-Glu-meso-DAP-D-Ala-D-Ala + phosphate + ADP
- Rhea 28374: D-alanyl-D-alanine + UDP-N-acetyl-alpha-D-muramoyl-L-alanyl-gamma-D-glutamyl-meso-2,6-diaminopimelate + ATP = UDP-N-acetyl-alpha-D-muramoyl-L-alanyl-gamma-D-glutamyl-meso-2,6-diaminopimeloyl-D-alanyl-D-alanine + ADP + phosphate + H(+)
- SABIO-RK 4284: ATP + D-Alanyl-D-alanine + UDP-N-acetylmuramoyl-L-alanyl-D-gamma-glutamyl-meso-2,6- diaminopimelate = ADP + Phosphate + UDP-N-acetylmuramoyl-L-alanyl-D-glutamyl-6-carboxy-L-lysyl-D-alanyl- D-alanine
- ModelSEED rxn39472 (UDP-N-acetylmuramoyl-L-alanyl-D-glutamyl-meso-2,6-diaminoheptanedioate:D-alanyl-D-alanine ligase(ADP-forming)): ATP + Ala-Ala + UDP-N-acetylmuramoyl-L-alanyl-D-gamma-glutamyl-meso-2-6-diaminopimelate = ADP + Phosphate + H+ + UDP-N-acetylmuramoyl-L-Ala-D-gamma-Glu-6-carboxy-L-Lys-(D-Ala)2
- VMH UGMDDS: ATP + D-Alanyl-D-alanine + UDP-N-acetylmuramoyl-L-alanyl-D-gamma-glutamyl-meso-2,6-diaminopimelate => h + ADP + hydrogenphosphate + UDP-N-acetylmuramoyl-L-alanyl-D-glutamyl-meso-2,6-diaminopimeloyl-D-alanyl-D-alanine
